Organism: Homo sapiens
Category: Metabolite Pathway / Drug Action

Description
Alprenolol is a non-selective beta blocker for the treatment of hypertension, edema, ventricular tachycardias, and atrial fibrillation. It can be administered intravenously or orally, where it passes through hepatic portal circulation, and enters the bloodstream and travels to act on cardiomyocytes. In bronchial and vascular smooth muscle, alprenolol can compete with epinephrine for beta-2 adrenergic receptors. By competing with catecholamines for adrenergic receptors, it inhibits sympathetic stimulation of the heart. The reduction of neurotransmitters binding to beta receptor proteins in the heart inhibits adenylate cyclase type 1. Because adenylate cyclase type 1 typically activates cAMP synthesis, which in turn activates PKA production, which then activates SRC and nitric oxide synthase, its inhibition causes the inhibition of cAMP, PKA, SRC and nitric oxide synthase signaling. Following this chain of reactions, we see that the inhibition of nitric oxide synthase reduces nitric oxide production outside the cell which results in vasoconstriction. On a different end of this reaction chain, the inhibition of SRC in essence causes the activation of Caspase 3 and Caspase 9. This Caspase cascade leads to cell apoptosis. The net result of all these reactions is a decreased sympathetic effect on cardiac cells, causing the heart rate to slow and arterial blood pressure to lower; thus, alprenolol administration and binding reduces resting heart rate, cardiac output, afterload, blood pressure and orthostatic hypotension. By prolonging diastolic time, it can prevent re-infarction. One potentially less than desirable effect of non-selective beta blockers like alprenolol is the bronchoconstrictive effect exerted by antagonizing beta-2 adrenergic receptors in the lungs. Clinically, it is used to increase atrioventricular block to treat supraventricular dysrhythmias. Alprenolol also reduce sympathetic activity and is used to treat hypertension, angina, migraine headaches, and hypertrophic subaortic stenosis.

Proteins
Tropomyosin alpha-1 chain (TPM1, P09493); Tropomyosin beta chain (TPM2, P07951); Beta-1 adrenergic receptor (ADRB1, P08588); Ryanodine receptor 2 (RYR2, Q92736); cAMP-dependent protein kinase type I-alpha regulatory subunit (PRKAR1A, P10644); Sodium/calcium exchanger 1 (SLC8A1, P32418); Sarcoplasmic/endoplasmic reticulum calcium ATPase 2 (ATP2A2, P16615); cAMP-dependent protein kinase catalytic subunit alpha (PRKACA, P17612)

Compounds and other labels in the diagram
Activation; Adenosine diphosphate; Adenosine triphosphate; Alprenolol; Calcium; Epinephrine; Phosphate; Propranolol; Sodium; Troponin; Water

References
PMID 4593675, PMID 373397, PMID 631185, PMID 29126136, PMID 10441323, PMID 10441324, PMID 2844796, PMID 1374913, PMID 11241183, PMID 14702039, PMID 15046072, PMID 8809036

Pathway: Alprenolol Action Pathway (SMP0124510, PW125991)